Organism: Homo sapiens

Receptors in cell-cell communication lists:
- HRH1 (Histamine H1 receptor): listed by CellChatDB v2; Histamine signalling; non-protein signaling; PMID 35378699, 10444208
- HRH2 (Histamine H2 receptor): listed by CellChatDB v2; Histamine signalling; non-protein signaling; PMID 35378699, 10444208
- HRH3 (Histamine H3 receptor): listed by CellChatDB v2; Histamine signalling; non-protein signaling; PMID 35378699, 10444208
- HRH4 (Histamine H4 receptor): listed by CellChatDB v2; Histamine signalling; non-protein signaling; PMID 35378699, 10444208

Ligand: Hist (made or released through HDC)